Caffeine (part 3 of 3)
Homo sapiens, Comparative Toxicogenomics Database, MeSH D002110

- Caffeine inhibits the reaction [Genistein results in decreased cell cycle], in Breast, Cell Line, Tumor (PMID 18444173)
- Caffeine inhibits the reaction [Topotecan affects cell cycle], in HL-60 Cells (PMID 8402636)
- Caffeine promotes the reaction [Genistein results in decreased cell cycle], in Breast, Cell Line, Tumor (PMID 18444173)
- Caffeine results in decreased cell cycle, in Bone Marrow, Cell Line, Tumor (PMID 12811820)
- Caffeine results in decreased cell cycle, in Lung, Cell Line, Tumor (PMID 11835680)
- Caffeine results in decreased cell cycle, in Neuroglia, Cell Line, Tumor (PMID 21229324)
- Caffeine results in increased cell cycle, in HL-60 Cells (PMID 9458082)
- Caffeine results in increased cell cycle, in HeLa Cells (PMID 11754638)
- Caffeine results in increased cell cycle, in Breast, Cell Line, Tumor (PMID 11754638)
- Caffeine results in increased cell cycle, in Ovary, Cell Line, Tumor (PMID 11754638)
- Ryanodine inhibits the reaction [Caffeine results in increased cell cycle], in HeLa Cells (PMID 11754638)
- Ryanodine inhibits the reaction [Caffeine results in increased cell cycle], in Breast, Cell Line, Tumor (PMID 11754638)
- Ryanodine inhibits the reaction [Caffeine results in increased cell cycle], in Ovary, Cell Line, Tumor (PMID 11754638)
- Thapsigargin inhibits the reaction [Caffeine results in increased cell cycle], in HeLa Cells (PMID 11754638)
- Thapsigargin inhibits the reaction [Caffeine results in increased cell cycle], in Breast, Cell Line, Tumor (PMID 11754638)
- Thapsigargin inhibits the reaction [Caffeine results in increased cell cycle], in Ovary, Cell Line, Tumor (PMID 11754638)
- TP53 mutant form inhibits the reaction [Caffeine results in decreased cell cycle], in Bone Marrow, Cell Line, Tumor (PMID 12811820)
- Caffeine affects cell differentiation, in Embryo, Mammalian, Stem Cells (PMID 31711903)
- [Caffeine co-treated with Cisplatin] promotes the reaction [MYC mutant form results in decreased cell population proliferation], in Bone and Bones, Cell Line, Tumor (PMID 19996588)
- Caffeine results in decreased cell population proliferation, in Bone Marrow, Cell Line, Tumor (PMID 12811820)
- Caffeine results in decreased cell population proliferation, in Human Umbilical Vein Endothelial Cells (PMID 16522534)
- Caffeine results in decreased cell population proliferation, in Neuroglia, Cell Line, Tumor (PMID 21229324)
- [arsenite co-treated with Caffeine] affects cellular calcium ion homeostasis, in U937 Cells, Cytosol (PMID 35964836)
- [arsenite co-treated with Caffeine] affects cellular calcium ion homeostasis, in U937 Cells, Mitochondria (PMID 35964836)
- [[arsenite co-treated with Caffeine] affects cellular calcium ion homeostasis] which results in increased abundance of Calcium, in U937 Cells, Cytosol (PMID 35964836)
- [[arsenite co-treated with Caffeine] affects cellular calcium ion homeostasis] which results in increased abundance of Calcium, in U937 Cells, Mitochondria (PMID 35964836)
- Caffeine affects cellular calcium ion homeostasis, in U937 Cells (PMID 34453993)
- Ryanodine affects the reaction [Caffeine affects cellular calcium ion homeostasis], in U937 Cells (PMID 34453993)
- Ryanodine inhibits the reaction [[[arsenite co-treated with Caffeine] affects cellular calcium ion homeostasis] which results in increased abundance of Calcium], in U937 Cells, Cytosol (PMID 35964836)
- Ryanodine inhibits the reaction [[[arsenite co-treated with Caffeine] affects cellular calcium ion homeostasis] which results in increased abundance of Calcium], in U937 Cells, Mitochondria (PMID 35964836)
- Caffeine affects cellular lipid catabolic process, in Sertoli Cells, Cells, Cultured (PMID 25486098)
- Acetylcysteine inhibits the reaction [Caffeine promotes the reaction [Acetaminophen results in decreased cellular metabolic process]], in Fetus, Cell Line, Transformed (PMID 33971260)
- Caffeine promotes the reaction [Acetaminophen results in decreased cellular metabolic process], in Fetus, Cell Line, Transformed (PMID 33971260)
- Caffeine results in increased cellular respiration, in Quadriceps Muscle (PMID 7803452)
- [Caffeine co-treated with Acetaminophen] results in increased cellular response to DNA damage stimulus, in Fetus, Cell Line, Transformed, Mitochondria (PMID 33971260)
- Caffeine inhibits the reaction [Doxorubicin results in increased cellular senescence], in HCT116 Cells (PMID 22927544)
- Caffeine results in increased cholesterol biosynthetic process, in Fetus, Hepatocytes, Cell Line (PMID 30825513)
- [arsenite co-treated with Caffeine] results in increased DNA catabolic process, endonucleolytic, in U937 Cells, Cell Nucleus (PMID 35964836)
- Ryanodine inhibits the reaction [[arsenite co-treated with Caffeine] results in increased DNA catabolic process, endonucleolytic], in U937 Cells, Cell Nucleus (PMID 35964836)
- Caffeine results in decreased female pregnancy (PMID 27112524)
- [Caffeine affects mitotic cell cycle process] which results in increased G0 to G1 transition, in Fetus, Cell Line, Transformed (PMID 33971260)
- [[Caffeine co-treated with Acetaminophen] affects mitotic cell cycle process] which results in increased G0 to G1 transition, in Fetus, Cell Line, Transformed (PMID 33971260)
- [Caffeine affects mitotic cell cycle] which results in decreased G2/M transition of mitotic cell cycle, in Spleen, Lymphocytes, Cell Line (PMID 32910239)
- Caffeine inhibits the reaction [2,2'-azobis(2-amidinopropane) results in increased glutathione metabolic process], in Skin, Melanocytes, Cell Line, Tumor (PMID 30555576)
- Caffeine inhibits the reaction [[2,2'-azobis(2-amidinopropane) results in increased glutathione metabolic process] which results in decreased abundance of Glutathione], in Skin, Melanocytes, Cell Line, Tumor (PMID 30555576)
- Caffeine results in increased histone H3-K14 acetylation, in Fetus, Hepatocytes, Cell Line (PMID 30825513)
- [Caffeine results in increased histone H3-K14 acetylation] which results in increased expression of HMGCR mRNA, in Fetus, Hepatocytes, Cell Line (PMID 30825513)
- [Caffeine results in increased histone H3-K14 acetylation] which results in increased expression of HMGCS1 mRNA, in Fetus, Hepatocytes, Cell Line (PMID 30825513)
- [Caffeine results in increased histone H3-K14 acetylation] which results in increased expression of SREBF2 mRNA, in Fetus, Hepatocytes, Cell Line (PMID 30825513)
- Resveratrol inhibits the reaction [Caffeine results in increased histone H3-K14 acetylation], in Fetus, Hepatocytes, Cell Line (PMID 30825513)
- Resveratrol inhibits the reaction [[Caffeine results in increased histone H3-K14 acetylation] which results in increased expression of HMGCR mRNA], in Fetus, Hepatocytes, Cell Line (PMID 30825513)
- Resveratrol inhibits the reaction [[Caffeine results in increased histone H3-K14 acetylation] which results in increased expression of HMGCS1 mRNA], in Fetus, Hepatocytes, Cell Line (PMID 30825513)
- Resveratrol inhibits the reaction [[Caffeine results in increased histone H3-K14 acetylation] which results in increased expression of SREBF2 mRNA], in Fetus, Hepatocytes, Cell Line (PMID 30825513)
- Caffeine results in increased histone H3-K27 acetylation, in Fetus, Hepatocytes, Cell Line (PMID 30825513)
- [Caffeine results in increased histone H3-K27 acetylation] which results in increased expression of HMGCR mRNA, in Fetus, Hepatocytes, Cell Line (PMID 30825513)
- [Caffeine results in increased histone H3-K27 acetylation] which results in increased expression of HMGCS1 mRNA, in Fetus, Hepatocytes, Cell Line (PMID 30825513)
- [Caffeine results in increased histone H3-K27 acetylation] which results in increased expression of SREBF2 mRNA, in Fetus, Hepatocytes, Cell Line (PMID 30825513)
- Resveratrol inhibits the reaction [Caffeine results in increased histone H3-K27 acetylation], in Fetus, Hepatocytes, Cell Line (PMID 30825513)
- Resveratrol inhibits the reaction [[Caffeine results in increased histone H3-K27 acetylation] which results in increased expression of HMGCR mRNA], in Fetus, Hepatocytes, Cell Line (PMID 30825513)
- Resveratrol inhibits the reaction [[Caffeine results in increased histone H3-K27 acetylation] which results in increased expression of SREBF2 mRNA], in Fetus, Hepatocytes, Cell Line (PMID 30825513)
- Caffeine results in increased lactate dehydrogenase activity, in Sertoli Cells, Cells, Cultured (PMID 25486098)
- Caffeine affects lipid catabolic process, in Adipocytes (PMID 7018802)
- Caffeine affects lipid catabolic process (PMID 14684395, 8005843)
- Caffeine results in increased lipid catabolic process, in Adipose Tissue (PMID 11508705)
- Caffeine results in decreased lipid droplet formation, in Liver, Cell Line (PMID 37046073)
- 3-methyladenine inhibits the reaction [Caffeine inhibits the reaction [2,2'-azobis(2-amidinopropane) results in increased lipid oxidation]], in Skin, Melanocytes, Cell Line, Tumor (PMID 30555576)
- 3-methyladenine inhibits the reaction [Caffeine inhibits the reaction [[2,2'-azobis(2-amidinopropane) results in increased lipid oxidation] which results in increased abundance of 4-hydroxy-2-nonenal]], in Skin, Melanocytes, Cell Line, Tumor (PMID 30555576)
- Caffeine inhibits the reaction [2,2'-azobis(2-amidinopropane) results in increased lipid oxidation], in Skin, Melanocytes, Cell Line, Tumor (PMID 30555576)
- Caffeine inhibits the reaction [[2,2'-azobis(2-amidinopropane) results in increased lipid oxidation] which results in increased abundance of 4-hydroxy-2-nonenal], in Skin, Melanocytes, Cell Line, Tumor (PMID 30555576)
- Caffeine inhibits the reaction [[2,2'-azobis(2-amidinopropane) results in increased lipid oxidation] which results in increased abundance of Malondialdehyde], in Skin, Melanocytes, Cell Line, Tumor (PMID 30555576)
- Caffeine affects mitotic cell cycle, in Spleen, Lymphocytes, Cell Line (PMID 32910239)
- Caffeine inhibits the reaction [Zinostatin results in decreased mitotic cell cycle], in HeLa Cells (PMID 6449284)
- Caffeine affects mitotic cell cycle process, in Fetus, Cell Line, Transformed (PMID 33971260)
- [Caffeine affects mitotic cell cycle process] which results in decreased mitotic S phase, in Fetus, Cell Line, Transformed (PMID 33971260)
- [Caffeine co-treated with Acetaminophen] affects mitotic cell cycle process, in Fetus, Cell Line, Transformed (PMID 33971260)
- [[Caffeine co-treated with Acetaminophen] affects mitotic cell cycle process] which results in decreased mitotic S phase, in Fetus, Cell Line, Transformed (PMID 33971260)
- Caffeine inhibits the reaction [[[Nocodazole co-treated with Hydroxyurea co-treated with Doxorubicin] affects mitotic cell cycle process] which results in increased mitotic G2 phase], in HaCaT Cells, Cell Line, Transformed (PMID 31597699)
- [Caffeine inhibits the reaction [[[Nocodazole co-treated with Hydroxyurea co-treated with Doxorubicin] affects mitotic cell cycle process] which results in increased mitotic G2 phase]] which results in decreased expression of NOTCH1 protein, in HaCaT Cells, Cell Line, Transformed (PMID 31597699)
- [Caffeine inhibits the reaction [[[Nocodazole co-treated with Hydroxyurea co-treated with Doxorubicin] affects mitotic cell cycle process] which results in increased mitotic G2 phase]] which results in increased phosphorylation of PLK1 protein, in HaCaT Cells, Cell Line, Transformed (PMID 31597699)
- Caffeine results in decreased mitotic DNA replication checkpoint signaling, in Lung, Cell Line, Tumor (PMID 29074359)
- Caffeine inhibits the reaction [Aristolochic Acids results in increased mitotic G2 DNA damage checkpoint signaling], in Kidney Tubules, Epithelial Cells, Cell Line (PMID 24792323)
- Caffeine results in increased monoatomic ion transport, in Quadriceps Muscle (PMID 7803452)
- Caffeine inhibits the reaction [N-(oxo-5,6-dihydrophenanthridin-2-yl)-N,N-dimethylacetamide hydrochloride results in increased negative regulation of G2/M transition of mitotic cell cycle], in HeLa Cells (PMID 21840268)
- Caffeine inhibits the reaction [N-(oxo-5,6-dihydrophenanthridin-2-yl)-N,N-dimethylacetamide hydrochloride results in increased negative regulation of G2/M transition of mitotic cell cycle], in MCF-7 Cells (PMID 21840268)
- Caffeine inhibits the reaction [N-(oxo-5,6-dihydrophenanthridin-2-yl)-N,N-dimethylacetamide hydrochloride results in increased negative regulation of G2/M transition of mitotic cell cycle], in Lung, Cell Line, Tumor (PMID 21840268)
- PARP1 protein promotes the reaction [Caffeine inhibits the reaction [N-(oxo-5,6-dihydrophenanthridin-2-yl)-N,N-dimethylacetamide hydrochloride results in increased negative regulation of G2/M transition of mitotic cell cycle]], in HeLa Cells (PMID 21840268)
- Caffeine inhibits the reaction [Hydroxyurea results in increased negative regulation of mitotic cell cycle], in HeLa Cells (PMID 21840268)
- Caffeine inhibits the reaction [Hydroxyurea results in increased negative regulation of mitotic cell cycle], in MCF-7 Cells (PMID 21840268)
- Caffeine inhibits the reaction [Hydroxyurea results in increased negative regulation of mitotic cell cycle], in Lung, Cell Line, Tumor (PMID 21840268)
- 2-(4-(2-carboxyethyl)phenethylamino)-5'-N-ethylcarboxamidoadenosine inhibits the reaction [Caffeine inhibits the reaction [2,2'-azobis(2-amidinopropane) results in increased negative regulation of peptidyl-threonine phosphorylation]], in Skin, Melanocytes, Cell Line, Tumor (PMID 30555576)
- Caffeine inhibits the reaction [2,2'-azobis(2-amidinopropane) results in increased negative regulation of peptidyl-threonine phosphorylation], in Skin, Melanocytes, Cell Line, Tumor (PMID 30555576)
- SIRT3 protein promotes the reaction [Caffeine inhibits the reaction [2,2'-azobis(2-amidinopropane) results in increased negative regulation of peptidyl-threonine phosphorylation]], in Skin, Melanocytes, Cell Line, Tumor (PMID 30555576)
- Caffeine promotes the reaction [tert-Butylhydroperoxide results in increased nucleic acid phosphodiester bond hydrolysis], in U937 Cells (PMID 9511736)
- Caffeine affects oxidative phosphorylation, in Quadriceps Muscle (PMID 7803452)
- 2-(4-(2-carboxyethyl)phenethylamino)-5'-N-ethylcarboxamidoadenosine inhibits the reaction [Caffeine inhibits the reaction [2,2'-azobis(2-amidinopropane) results in increased oxidative stress-induced premature senescence]], in Skin, Melanocytes, Cell Line, Tumor (PMID 30555576)
- 2-(4-(2-carboxyethyl)phenethylamino)-5'-N-ethylcarboxamidoadenosine inhibits the reaction [Caffeine inhibits the reaction [[2,2'-azobis(2-amidinopropane) results in increased oxidative stress-induced premature senescence] which results in increased siRNA-independent facultative heterochromatin formation]], in Skin, Melanocytes, Cell Line, Tumor (PMID 30555576)
- 3-methyladenine inhibits the reaction [Caffeine inhibits the reaction [2,2'-azobis(2-amidinopropane) results in increased oxidative stress-induced premature senescence]], in Skin, Melanocytes, Cell Line, Tumor (PMID 30555576)
- 3-methyladenine inhibits the reaction [Caffeine inhibits the reaction [2,2'-azobis(2-amidinopropane) results in increased oxidative stress-induced premature senescence]], in Skin, Keratinocytes, Cells, Cultured (PMID 30555576)
- 3-methyladenine inhibits the reaction [Caffeine inhibits the reaction [[2,2'-azobis(2-amidinopropane) results in increased oxidative stress-induced premature senescence] which results in increased expression of GLB1 protein]], in Skin, Melanocytes, Cell Line, Tumor (PMID 30555576)
- 3-methyladenine inhibits the reaction [Caffeine inhibits the reaction [[2,2'-azobis(2-amidinopropane) results in increased oxidative stress-induced premature senescence] which results in increased expression of GLB1 protein]], in Skin, Keratinocytes, Cells, Cultured (PMID 30555576)
- 3-methyladenine inhibits the reaction [Caffeine inhibits the reaction [[2,2'-azobis(2-amidinopropane) results in increased oxidative stress-induced premature senescence] which results in increased siRNA-independent facultative heterochromatin formation]], in Skin, Melanocytes, Cell Line, Tumor (PMID 30555576)
- BECN1 promotes the reaction [Caffeine inhibits the reaction [2,2'-azobis(2-amidinopropane) results in increased oxidative stress-induced premature senescence]], in HeLa Cells (PMID 30555576)
- BECN1 promotes the reaction [Caffeine inhibits the reaction [[2,2'-azobis(2-amidinopropane) results in increased oxidative stress-induced premature senescence] which results in increased expression of GLB1 protein]], in HeLa Cells (PMID 30555576)
- Caffeine inhibits the reaction [2,2'-azobis(2-amidinopropane) results in increased oxidative stress-induced premature senescence], in Skin, Melanocytes, Cell Line, Tumor (PMID 30555576)
- Caffeine inhibits the reaction [2,2'-azobis(2-amidinopropane) results in increased oxidative stress-induced premature senescence], in Skin, Keratinocytes, Cells, Cultured (PMID 30555576)
- Caffeine inhibits the reaction [[2,2'-azobis(2-amidinopropane) results in increased oxidative stress-induced premature senescence] which results in increased expression of GLB1 protein], in Skin, Melanocytes, Cell Line, Tumor (PMID 30555576)
- Caffeine inhibits the reaction [[2,2'-azobis(2-amidinopropane) results in increased oxidative stress-induced premature senescence] which results in increased expression of GLB1 protein], in Skin, Keratinocytes, Cells, Cultured (PMID 30555576)
- Caffeine inhibits the reaction [[2,2'-azobis(2-amidinopropane) results in increased oxidative stress-induced premature senescence] which results in increased siRNA-independent facultative heterochromatin formation], in Skin, Melanocytes, Cell Line, Tumor (PMID 30555576)
- Caffeine results in decreased positive regulation of ATP biosynthetic process, in Hepatocytes, Cell Line, Tumor (PMID 26921665)
- 2-(4-(2-carboxyethyl)phenethylamino)-5'-N-ethylcarboxamidoadenosine inhibits the reaction [Caffeine results in increased positive regulation of autophagosome assembly], in Skin, Melanocytes, Cell Line, Tumor (PMID 30555576)
- 3-methyladenine inhibits the reaction [Caffeine results in increased positive regulation of autophagosome assembly], in Skin, Melanocytes, Cell Line, Tumor (PMID 30555576)
- Caffeine results in increased positive regulation of autophagosome assembly, in Skin, Melanocytes, Cell Line, Tumor (PMID 30555576)
- Sirolimus promotes the reaction [Caffeine results in increased positive regulation of autophagosome assembly], in Skin, Melanocytes, Cell Line, Tumor (PMID 30555576)
- SIRT3 protein promotes the reaction [Caffeine results in increased positive regulation of autophagosome assembly], in Skin, Melanocytes, Cell Line, Tumor (PMID 30555576)
- Caffeine results in increased positive regulation of cell death, in Hep G2 Cells (PMID 28089782)
- Caffeine results in increased positive regulation of cell death, in Hepatocytes, Cell Line, Tumor (PMID 28089782)
- Caffeine results in increased positive regulation of cell death, in Monocytes, Cell Line, Tumor (PMID 28089782)
- Caffeine inhibits the reaction [2,2'-azobis(2-amidinopropane) results in increased positive regulation of reactive oxygen species biosynthetic process], in Skin, Melanocytes, Cell Line, Tumor (PMID 30555576)
- Caffeine results in increased positive regulation of urine volume, in Kidney (PMID 16847703, 7564894)
- Caffeine results in increased protein modification process, in Sertoli Cells, Cells, Cultured (PMID 25486098)
- Caffeine inhibits the reaction [2,2'-azobis(2-amidinopropane) results in increased protein oxidation], in Skin, Melanocytes, Cell Line, Tumor (PMID 30555576)
- 2,3-bis(3'-hydroxybenzyl)butyrolactone inhibits the reaction [Caffeine results in increased proton export across plasma membrane], in Stomach, Cell Line, Tumor (PMID 28525714)
- Caffeine results in increased proton export across plasma membrane, in Stomach, Cell Line (PMID 28696284)
- Caffeine results in increased proton export across plasma membrane, in Stomach, Cell Line, Tumor (PMID 28525714)
- eriodictyol inhibits the reaction [Caffeine results in increased proton export across plasma membrane], in Stomach, Cell Line, Tumor (PMID 28525714)
- homoeriodictyol inhibits the reaction [Caffeine results in increased proton export across plasma membrane], in Stomach, Cell Line (PMID 28696284)
- homoeriodictyol inhibits the reaction [Caffeine results in increased proton export across plasma membrane], in Stomach, Cell Line, Tumor (PMID 28525714)
- lariciresinol inhibits the reaction [Caffeine results in increased proton export across plasma membrane], in Stomach, Cell Line, Tumor (PMID 28525714)
- matairesinol inhibits the reaction [Caffeine results in increased proton export across plasma membrane], in Stomach, Cell Line, Tumor (PMID 28525714)
- TAS2R43 protein affects the reaction [Caffeine results in increased proton export across plasma membrane], in Stomach, Cell Line (PMID 28696284)
- Acetylcysteine inhibits the reaction [Caffeine promotes the reaction [[Acetaminophen affects reactive oxygen species metabolic process] which results in increased abundance of Reactive Oxygen Species]], in Fetus, Cell Line, Transformed (PMID 33971260)
- [arsenite co-treated with Caffeine] affects reactive oxygen species metabolic process, in U937 Cells, Mitochondria (PMID 35964836)
- [[arsenite co-treated with Caffeine] affects reactive oxygen species metabolic process] which results in increased abundance of Reactive Oxygen Species, in U937 Cells, Mitochondria (PMID 35964836)
- Caffeine promotes the reaction [[Acetaminophen affects reactive oxygen species metabolic process] which results in increased abundance of Reactive Oxygen Species], in Fetus, Cell Line, Transformed (PMID 33971260)
- Ryanodine inhibits the reaction [[[arsenite co-treated with Caffeine] affects reactive oxygen species metabolic process] which results in increased abundance of Reactive Oxygen Species], in U937 Cells, Mitochondria (PMID 35964836)
- Caffeine affects regulation of blood pressure, in Cardiovascular System (PMID 12457274, 15060505, 8529334)
- [Caffeine co-treated with Ephedrine] affects regulation of blood pressure, in Cardiovascular System (PMID 15060505)
- Caffeine promotes the reaction [Adenosine results in increased regulation of blood pressure], in Cardiovascular System (PMID 9631984)
- Caffeine results in increased regulation of blood pressure, in Blood Vessels (PMID 12434259, 8354027)
- Caffeine results in increased regulation of blood pressure, in Cardiovascular System (PMID 10463623, 11310517, 11576153)
- Caffeine results in increased regulation of blood pressure, in Aorta (PMID 11509481)
- [Nicotine co-treated with Caffeine] results in increased regulation of blood pressure, in Blood Vessels (PMID 8354027)
- Nifedipine inhibits the reaction [Caffeine results in increased regulation of blood pressure], in Cardiovascular System (PMID 3046816)
- Caffeine affects regulation of gastric acid secretion, in Mouth (PMID 28696284)
- homoeriodictyol inhibits the reaction [Caffeine affects regulation of gastric acid secretion], in Mouth (PMID 28696284)
- [Caffeine co-treated with Ephedrine] results in increased regulation of heart rate, in Cardiovascular System (PMID 15060505)
- Caffeine results in decreased regulation of heart rate, in Heart (PMID 8354027)
- Caffeine results in decreased regulation of heart rate, in Cardiovascular System (PMID 1528938, 4014015, 8998252)
- Caffeine results in increased regulation of heart rate, in Heart (PMID 917720)
- Caffeine results in increased regulation of heart rate, in Cardiovascular System (PMID 19052555)
- [Nicotine co-treated with Caffeine] affects regulation of heart rate, in Heart (PMID 8354027)
- [Timolol co-treated with Caffeine] results in decreased regulation of heart rate, in Cardiovascular System (PMID 8363291)
- Acetylcysteine inhibits the reaction [Caffeine promotes the reaction [Acetaminophen affects regulation of mitochondrial membrane potential]], in Fetus, Cell Line, Transformed, Mitochondria (PMID 33971260)
- Caffeine promotes the reaction [Acetaminophen affects regulation of mitochondrial membrane potential], in Fetus, Cell Line, Transformed, Mitochondria (PMID 33971260)
- Caffeine results in decreased regulation of mitochondrial membrane potential, in Quadriceps Muscle (PMID 7803452)
- Caffeine results in increased renal sodium excretion, in Kidney (PMID 16847703)
- [Alprazolam co-treated with Caffeine] results in increased response to oxidative stress, in Myeloid Cells, Cell Line, Tumor (PMID 19490937)
- [Caffeine co-treated with Alprazolam] results in increased response to oxidative stress, in HeLa Cells (PMID 19490937)
- Caffeine results in increased response to oxidative stress, in Osteoblasts (PMID 19325779)
- Caffeine results in increased vasoconstriction, in Fingers (PMID 1528938)
- Caffeine affects vasodilation, in Blood Vessels (PMID 8354027)
- Caffeine inhibits the reaction [Adenosine results in increased vasodilation], in Cardiovascular System (PMID 17309447, 2225701)
- Caffeine inhibits the reaction [Dipyridamole results in increased vasodilation], in Forearm, Blood Vessels (PMID 25356826)
- Caffeine promotes the reaction [Acetylcholine results in increased vasodilation], in Cardiovascular System (PMID 17126666)
- [Nicotine co-treated with Caffeine] affects vasodilation, in Blood Vessels (PMID 8354027)
- [Methylcholanthrene results in increased xenobiotic catabolic process] which results in increased metabolism of Caffeine, in Hepatocytes, Spheroids, Cellular (PMID 27917125)
- [Quercetin affects xenobiotic catabolic process] which affects the metabolism of Caffeine, in Plasma (PMID 19215233)
- [Quercetin affects xenobiotic catabolic process] which affects the metabolism of Caffeine, in Urine (PMID 19215233)
- [[Quercetin affects xenobiotic catabolic process] which affects the metabolism of Caffeine] which results in decreased abundance of 1,7-dimethylxanthine, in Plasma (PMID 19215233)
- [[Quercetin affects xenobiotic catabolic process] which affects the metabolism of Caffeine] which results in decreased abundance of 1,7-dimethylxanthine, in Urine (PMID 19215233)
- [[Quercetin affects xenobiotic catabolic process] which affects the metabolism of Caffeine] which results in decreased abundance of 1-methylxanthine, in Plasma (PMID 19215233)
- [[Quercetin affects xenobiotic catabolic process] which affects the metabolism of Caffeine] which results in decreased abundance of 1-methylxanthine, in Urine (PMID 19215233)
- [[Quercetin affects xenobiotic catabolic process] which affects the metabolism of Caffeine] which results in increased abundance of 1,7-dimethyluric acid, in Urine (PMID 19215233)
- [[Quercetin affects xenobiotic catabolic process] which affects the metabolism of Caffeine] which results in increased abundance of 1-methyluric acid, in Urine (PMID 19215233)
- [Rifampin results in increased xenobiotic catabolic process] which results in increased metabolism of Caffeine, in Hepatocytes, Cell Line, Tumor (PMID 27917125)
- [Rifampin results in increased xenobiotic catabolic process] which results in increased metabolism of Caffeine, in Hepatocytes, Cells, Cultured (PMID 27917125)
